WNT9A
Organism: Homo sapiens
Identifier: O14904
Protein name: Protein Wnt-9a

Regulation collected from pathway and interaction resources:
DKK1 (Dickkopf-related protein 1) inhibits WNT9A [ACSN, CellChatDB-cofactors; PMID 11448771, 17804805, 22807036]
WIF1 (Wnt inhibitory factor 1) inhibits WNT9A [CellChatDB-cofactors, CellPhoneDB, NetPath, Wang; PMID 19755491]
Signalling regulators without a cited paper, each inhibits WNT9A: CER1, SFRP1, SFRP2, SFRP4, SFRP5 [CellChatDB-cofactors, CellPhoneDB, Wang]; DKK2, DKK4, DRAXIN, IGFBP4, NOTUM, SERPINF1, SOST, SOSTDC1 [CellChatDB-cofactors]; FRZB [CellChatDB-cofactors, CellPhoneDB]
Signalling regulators without a cited paper, each activates WNT9A: GLI1, GLI2, GLI3 [Wang]; PORCN [CellChatDB-cofactors, Wang]; RSPO1, RSPO2, RSPO3, RSPO4 [CellChatDB-cofactors]
hsa-let-7c-5p targets the mRNA of WNT9A [miRTarBase; PMID 33982124]
hsa-miR-1246 targets the mRNA of WNT9A [miRTarBase; PMID 38287447]

Intercellular roles and location: ecm, extracellular, ligand, secreted
NetPath pathways: Wnt